Organism: Homo sapiens
Source: GO_Intercell, functional category of intercellular communication

Members (30):
1. CALB2, CCN3, DBN1, DSC1, GJA1, GJA10, GJA3, GJA4, GJA5, GJA8, GJA9, GJB1, GJB2, GJB3, GJB4, GJB5, GJB6, GJB7, GJC1, GJC2, GJC3, GJD2, GJD3, GJD4, GJE1, PANX1, PANX3, SGSM3, SPECC1L, TJP1

Category: gap junction